Curated chemical-gene interactions, Comparative Toxicogenomics Database (part 1 of 2)
Organism: Mus musculus

The compound results in increased expression of mRNA:
- Aldoa, Atm, Bnip3, Cdkn1a, Ddit3, G6pdx, Gpi1, Hk1, Hk2, Hspa1a, Junb, Ldha, P4ha2, Pfkl, Pgk1, Pkm, Slc2a1, Tpi1, Trp53 (PMID 12426141)
- ATG1, Atg7, Bax, Becn1, Casp3, Casp9, Cycs, Il1b, Il2, Il6, Il7, Map1lc3b, Tnf (PMID 36421005)
- Ak4, Ccng2, E2f1, Eef2, Egln1, Ero1a, Gpr137b, Ier3, Mt1 (PMID 12729255)
- Gadd45a, Higd1a, Ptk2 (PMID 12839937)
- Mir210, Tfr2, Tfrc (PMID 24577088)
- Dnm1l, Fis1 (PMID 38552765)
- Gapdh, Ndrg1 (PMID 10646848)
- Gbe1 (PMID 15094311)
- Ptgs2 (PMID 17065197)
- Slc16a3 (PMID 27452194)
- Tlr4 (PMID 24670797)

The compound results in decreased expression of mRNA:
- Ccl2, Cyp1b1, Gas1, Igfbp4, Lamc2, Nrp1, Plagl1 (PMID 12839937)
- Gsta3, Gsta4, Gstm2, Nqo1, Ptgs1, Ugt1a6a (PMID 14645679)
- Mfn1, Mfn2, Nrf1, Ppargc1a, Tfam (PMID 38552765)
- Bcl2, Mtor, Sqstm1 (PMID 36421005)
- Fth1, Gpx4, Ncoa4 (PMID 34921910)
- Aldh1a1, Gstt1 (PMID 12729255)
- mt-Co1, mt-Nd6 (PMID 21419151)

The compound results in increased expression of protein:
- Atg7, Bax, Becn1, Casp3, Casp9, Cycs, Il1b, Il2, Tnf, Trp53 (PMID 36421005)
- Dnm1l, Fis1 (PMID 38552765)
- Hif1a, Ndrg1 (PMID 14729612)
- Acta2 (PMID 30055191)
- Ptgs2 (PMID 16982623)
- Tslp (PMID 24670797)

The compound results in decreased expression of protein:
- Mfn1, Mfn2, Nrf1, Ppargc1a (PMID 38552765)
- Fth1, Gpx4, Ncoa4 (PMID 34921910)
- Bcl2, Sqstm1 (PMID 36421005)
- Cxcl2, Il1a (PMID 23178550)
- Fhit (PMID 14971660)
- Tfam (PMID 21797922)

The compound affects the expression of mRNA:
- Ccl12, Ccl22, Cd40lg, Chi3l1, Crlf2, Csf2, Il13, Il18, Kit, Rnase2b, Tpsb2 (PMID 24670797)

The compound results in increased secretion of protein:
- Cd86, Icam1, Il1b, Tnf (PMID 19844976)

The compound results in decreased activity of protein:
- Adcyap1 (PMID 22009744)
- Cat (PMID 36421005)
- Iscu (PMID 23727075)

The compound results in increased phosphorylation of protein:
- Akt1 (PMID 14729612)

The compound results in increased activity of protein:
- Gpt (PMID 34921910)

The compound results in increased activity of promoter:
- Ptgs2 (PMID 16982623)

Interactions in context:
- Acetylcysteine inhibits the reaction [[the compound results in increased abundance of Nickel] which results in increased expression of ACTA2 protein] (PMID 38488660)
- CTH gene mutant form promotes the reaction [the compound results in increased expression of ACTA2 protein] (PMID 30055191)
- [the compound results in increased abundance of Nickel] which results in increased expression of ACTA2 mRNA (PMID 38488660)
- [the compound results in increased abundance of Nickel] which results in increased expression of ACTA2 protein (PMID 38488660)
- HIF1A affects the reaction [the compound results in increased expression of AK4 mRNA] (PMID 12729255)
- 2-(4-morpholinyl)-8-phenyl-4H-1-benzopyran-4-one inhibits the reaction [Melatonin inhibits the reaction [[the compound results in increased abundance of Nickel] which results in decreased expression of AKT1 mRNA]] (PMID 35568058)
- 2-(4-morpholinyl)-8-phenyl-4H-1-benzopyran-4-one inhibits the reaction [Melatonin inhibits the reaction [[the compound results in increased abundance of Nickel] which results in decreased phosphorylation of AKT1 protein]] (PMID 35568058)
- 2-(4-morpholinyl)-8-phenyl-4H-1-benzopyran-4-one promotes the reaction [[the compound results in increased abundance of Nickel] which results in decreased expression of AKT1 mRNA] (PMID 35568058)
- 2-(4-morpholinyl)-8-phenyl-4H-1-benzopyran-4-one promotes the reaction [[the compound results in increased abundance of Nickel] which results in decreased phosphorylation of AKT1 protein] (PMID 35568058)
- AKT1 protein affects the reaction [the compound results in increased expression of HIF1A protein] (PMID 14729612)
- AKT1 protein affects the reaction [the compound results in increased expression of NDRG1 protein] (PMID 14729612)
- Melatonin inhibits the reaction [[the compound results in increased abundance of Nickel] which results in decreased expression of AKT1 mRNA] (PMID 35568058)
- Melatonin inhibits the reaction [[the compound results in increased abundance of Nickel] which results in decreased phosphorylation of AKT1 protein] (PMID 35568058)
- [the compound results in increased abundance of Nickel] which results in decreased expression of AKT1 mRNA (PMID 35568058)
- [the compound results in increased abundance of Nickel] which results in decreased phosphorylation of AKT1 protein (PMID 35568058)
- HIF1A affects the reaction [the compound results in increased expression of ALDOA mRNA] (PMID 12426141)
- HIF1A affects the reaction [the compound results in increased expression of ARNT mRNA] (PMID 12729255)
- [the compound results in increased expression of GADD45A protein] which results in decreased phosphorylation of ATF2 protein (PMID 23536762)
- Melatonin inhibits the reaction [the compound results in increased expression of ATG1 mRNA] (PMID 36421005)
- TXNRD3 gene mutant form inhibits the reaction [Melatonin inhibits the reaction [the compound results in increased expression of ATG1 mRNA]] (PMID 36421005)
- TXNRD3 gene mutant form promotes the reaction [the compound results in increased expression of ATG1 mRNA] (PMID 36421005)
- 2-(4-morpholinyl)-8-phenyl-4H-1-benzopyran-4-one inhibits the reaction [Melatonin inhibits the reaction [[the compound results in increased abundance of Nickel] which results in increased expression of ATG5 mRNA]] (PMID 35568058)
- 2-(4-morpholinyl)-8-phenyl-4H-1-benzopyran-4-one promotes the reaction [[the compound results in increased abundance of Nickel] which results in increased expression of ATG5 mRNA] (PMID 35568058)
- Melatonin inhibits the reaction [[the compound results in increased abundance of Nickel] which results in increased expression of ATG5 mRNA] (PMID 35568058)
- [the compound results in increased abundance of Nickel] which results in increased expression of ATG5 mRNA (PMID 35568058)
- 2-(4-morpholinyl)-8-phenyl-4H-1-benzopyran-4-one inhibits the reaction [Melatonin inhibits the reaction [[the compound results in increased abundance of Nickel] which results in increased expression of ATG7 mRNA]] (PMID 35568058)
- 2-(4-morpholinyl)-8-phenyl-4H-1-benzopyran-4-one inhibits the reaction [Melatonin inhibits the reaction [[the compound results in increased abundance of Nickel] which results in increased expression of ATG7 protein]] (PMID 35568058)
- 2-(4-morpholinyl)-8-phenyl-4H-1-benzopyran-4-one promotes the reaction [[the compound results in increased abundance of Nickel] which results in increased expression of ATG7 mRNA] (PMID 35568058)
- 2-(4-morpholinyl)-8-phenyl-4H-1-benzopyran-4-one promotes the reaction [[the compound results in increased abundance of Nickel] which results in increased expression of ATG7 protein] (PMID 35568058)
- Melatonin inhibits the reaction [[the compound results in increased abundance of Nickel] which results in increased expression of ATG7 mRNA] (PMID 35568058)
- Melatonin inhibits the reaction [[the compound results in increased abundance of Nickel] which results in increased expression of ATG7 protein] (PMID 35568058)
- Melatonin inhibits the reaction [the compound results in increased expression of ATG7 mRNA] (PMID 36421005)
- Melatonin inhibits the reaction [the compound results in increased expression of ATG7 protein] (PMID 36421005)
- [the compound results in increased abundance of Nickel] which results in increased expression of ATG7 mRNA (PMID 35568058)
- [the compound results in increased abundance of Nickel] which results in increased expression of ATG7 protein (PMID 35568058)
- TXNRD3 gene mutant form inhibits the reaction [Melatonin inhibits the reaction [the compound results in increased expression of ATG7 mRNA]] (PMID 36421005)
- TXNRD3 gene mutant form promotes the reaction [the compound results in increased expression of ATG7 mRNA] (PMID 36421005)
- TXNRD3 gene mutant form promotes the reaction [the compound results in increased expression of ATG7 protein] (PMID 36421005)
- Melatonin inhibits the reaction [the compound results in increased expression of BAX mRNA] (PMID 36421005)
- Melatonin inhibits the reaction [the compound results in increased expression of BAX protein] (PMID 36421005)
- TXNRD3 gene mutant form inhibits the reaction [Melatonin inhibits the reaction [the compound results in increased expression of BAX mRNA]] (PMID 36421005)
- TXNRD3 gene mutant form inhibits the reaction [Melatonin inhibits the reaction [the compound results in increased expression of BAX protein]] (PMID 36421005)
- TXNRD3 gene mutant form promotes the reaction [the compound results in increased expression of BAX mRNA] (PMID 36421005)
- TXNRD3 gene mutant form promotes the reaction [the compound results in increased expression of BAX protein] (PMID 36421005)
- Melatonin inhibits the reaction [the compound results in decreased expression of BCL2 mRNA] (PMID 36421005)
- Melatonin inhibits the reaction [the compound results in decreased expression of BCL2 protein] (PMID 36421005)
- TXNRD3 gene mutant form inhibits the reaction [Melatonin inhibits the reaction [the compound results in decreased expression of BCL2 mRNA]] (PMID 36421005)
- TXNRD3 gene mutant form inhibits the reaction [Melatonin inhibits the reaction [the compound results in decreased expression of BCL2 protein]] (PMID 36421005)
- TXNRD3 gene mutant form promotes the reaction [the compound results in decreased expression of BCL2 mRNA] (PMID 36421005)
- TXNRD3 gene mutant form promotes the reaction [the compound results in decreased expression of BCL2 protein] (PMID 36421005)
- 2-(4-morpholinyl)-8-phenyl-4H-1-benzopyran-4-one inhibits the reaction [Melatonin inhibits the reaction [[the compound results in increased abundance of Nickel] which results in increased expression of BECN1 mRNA]] (PMID 35568058)
- 2-(4-morpholinyl)-8-phenyl-4H-1-benzopyran-4-one inhibits the reaction [Melatonin inhibits the reaction [[the compound results in increased abundance of Nickel] which results in increased expression of BECN1 protein]] (PMID 35568058)
- 2-(4-morpholinyl)-8-phenyl-4H-1-benzopyran-4-one promotes the reaction [[the compound results in increased abundance of Nickel] which results in increased expression of BECN1 mRNA] (PMID 35568058)
- 2-(4-morpholinyl)-8-phenyl-4H-1-benzopyran-4-one promotes the reaction [[the compound results in increased abundance of Nickel] which results in increased expression of BECN1 protein] (PMID 35568058)
- Melatonin inhibits the reaction [[the compound results in increased abundance of Nickel] which results in increased expression of BECN1 mRNA] (PMID 35568058)
- Melatonin inhibits the reaction [[the compound results in increased abundance of Nickel] which results in increased expression of BECN1 protein] (PMID 35568058)
- Melatonin inhibits the reaction [the compound results in increased expression of BECN1 mRNA] (PMID 36421005)
- Melatonin inhibits the reaction [the compound results in increased expression of BECN1 protein] (PMID 36421005)
- [the compound results in increased abundance of Nickel] which results in increased expression of BECN1 mRNA (PMID 35568058)
- [the compound results in increased abundance of Nickel] which results in increased expression of BECN1 protein (PMID 35568058)
- TXNRD3 gene mutant form inhibits the reaction [Melatonin inhibits the reaction [the compound results in increased expression of BECN1 mRNA]] (PMID 36421005)
- TXNRD3 gene mutant form inhibits the reaction [Melatonin inhibits the reaction [the compound results in increased expression of BECN1 protein]] (PMID 36421005)
- TXNRD3 gene mutant form promotes the reaction [the compound results in increased expression of BECN1 mRNA] (PMID 36421005)
- TXNRD3 gene mutant form promotes the reaction [the compound results in increased expression of BECN1 protein] (PMID 36421005)
- HIF1A affects the reaction [the compound results in increased expression of BNIP3 mRNA] (PMID 12426141, 12729255)
- [the compound results in increased abundance of Nickel] which results in increased expression of BNIP3 mRNA (PMID 36794572)
- [the compound results in increased abundance of Nickel] which results in increased expression of BNIP3 protein (PMID 36794572)
- CASP1 protein promotes the reaction [[Lipopolysaccharides co-treated with the compound] results in increased secretion of IL1B protein] (PMID 24158569)
- Melatonin inhibits the reaction [the compound results in increased expression of CASP3 mRNA] (PMID 36421005)
- Melatonin inhibits the reaction [the compound results in increased expression of CASP3 protein] (PMID 36421005)
- TXNRD3 gene mutant form inhibits the reaction [Melatonin inhibits the reaction [the compound results in increased expression of CASP3 mRNA]] (PMID 36421005)
- TXNRD3 gene mutant form inhibits the reaction [Melatonin inhibits the reaction [the compound results in increased expression of CASP3 protein]] (PMID 36421005)
- TXNRD3 gene mutant form promotes the reaction [the compound results in increased expression of CASP3 mRNA] (PMID 36421005)
- TXNRD3 gene mutant form promotes the reaction [the compound results in increased expression of CASP3 protein] (PMID 36421005)
- Melatonin inhibits the reaction [the compound results in increased expression of CASP9 mRNA] (PMID 36421005)
- Melatonin inhibits the reaction [the compound results in increased expression of CASP9 protein] (PMID 36421005)
- TXNRD3 gene mutant form inhibits the reaction [Melatonin inhibits the reaction [the compound results in increased expression of CASP9 mRNA]] (PMID 36421005)
- TXNRD3 gene mutant form inhibits the reaction [Melatonin inhibits the reaction [the compound results in increased expression of CASP9 protein]] (PMID 36421005)
- TXNRD3 gene mutant form promotes the reaction [the compound results in increased expression of CASP9 mRNA] (PMID 36421005)
- TXNRD3 gene mutant form promotes the reaction [the compound results in increased expression of CASP9 protein] (PMID 36421005)
- Acetylcysteine inhibits the reaction [[the compound results in increased abundance of Nickel] which results in decreased activity of CAT protein] (PMID 38488660)
- chromous chloride affects the reaction [the compound results in decreased activity of CAT protein] (PMID 30389395)
- the compound affects the reaction [chromous chloride results in decreased activity of CAT protein] (PMID 30389395)
- [the compound results in increased abundance of Nickel] which results in decreased activity of CAT protein (PMID 38488660)
- CHUK protein affects the reaction [the compound results in decreased expression of and results in increased degradation of CCND1 protein] (PMID 18792914)
- the compound results in decreased expression of and results in increased degradation of CCND1 protein (PMID 18792914)
- HIF1A affects the reaction [the compound results in increased expression of CCNG2 mRNA] (PMID 12729255)
- Acetylcysteine inhibits the reaction [[the compound results in increased abundance of Nickel] which results in decreased expression of CDH1 protein] (PMID 38488660)
- [the compound results in increased abundance of Nickel] which results in decreased expression of CDH1 mRNA (PMID 38488660)
- [the compound results in increased abundance of Nickel] which results in decreased expression of CDH1 protein (PMID 38488660)
- Acetylcysteine inhibits the reaction [[the compound results in increased abundance of Nickel] which results in increased expression of CDH2 protein] (PMID 38488660)
- [the compound results in increased abundance of Nickel] which results in increased expression of CDH2 mRNA (PMID 38488660)
- [the compound results in increased abundance of Nickel] which results in increased expression of CDH2 protein (PMID 38488660)
- CHUK protein affects the susceptibility to the compound (PMID 18792914)
- Acetylcysteine inhibits the reaction [[the compound results in increased abundance of Nickel] which results in increased expression of COL1A1 protein] (PMID 38488660)
- [the compound results in increased abundance of Nickel] which results in increased expression of COL1A1 protein (PMID 38488660)
- [the compound results in increased abundance of Nickel] which results in increased expression of COL1A2 mRNA (PMID 38488660)
- Carnitine inhibits the reaction [the compound results in decreased expression of COX1 mRNA] (PMID 21419151)
- [the compound co-treated with Freund's Adjuvant] results in increased expression of CRLF2 protein (PMID 24670797)
- Melatonin inhibits the reaction [the compound results in increased expression of CYCS mRNA] (PMID 36421005)
- Melatonin inhibits the reaction [the compound results in increased expression of CYCS protein] (PMID 36421005)
- TXNRD3 gene mutant form inhibits the reaction [Melatonin inhibits the reaction [the compound results in increased expression of CYCS mRNA]] (PMID 36421005)
- TXNRD3 gene mutant form inhibits the reaction [Melatonin inhibits the reaction [the compound results in increased expression of CYCS protein]] (PMID 36421005)
- TXNRD3 gene mutant form promotes the reaction [the compound results in increased expression of CYCS mRNA] (PMID 36421005)
- TXNRD3 gene mutant form promotes the reaction [the compound results in increased expression of CYCS protein] (PMID 36421005)
- the compound inhibits the reaction [Benzo(a)pyrene results in increased expression of CYP1A1 mRNA] (PMID 14645679)
- [the compound results in increased abundance of Nickel] which results in increased expression of DNM1L mRNA (PMID 36794572)
- [the compound results in increased abundance of Nickel] which results in increased expression of DNM1L protein (PMID 36794572)
- HIF1A affects the reaction [the compound results in increased expression of E2F1 mRNA] (PMID 12729255)
- HIF1A affects the reaction [the compound results in increased expression of EGLN1 mRNA] (PMID 12729255)
- HIF1A affects the reaction [the compound results in increased expression of ERO1A mRNA] (PMID 12729255)
- [the compound results in increased abundance of Nickel] which results in increased expression of FIS1 mRNA (PMID 36794572)
- [the compound results in increased abundance of Nickel] which results in increased expression of FIS1 protein (PMID 36794572)
- [the compound results in increased expression of GADD45A protein] which results in decreased expression of FOSB protein (PMID 23536762)
- [the compound results in increased abundance of Nickel] which results in increased expression of FUNDC1 mRNA (PMID 36794572)
- [the compound results in increased abundance of Nickel] which results in increased expression of FUNDC1 protein (PMID 36794572)
- GADD45A protein inhibits the reaction [the compound results in increased activity of MAP2K3 protein] (PMID 23536762)
- GADD45A protein inhibits the reaction [the compound results in increased activity of MAP2K4 protein] (PMID 23536762)
- GADD45A protein inhibits the reaction [the compound results in increased activity of MAP2K6 protein] (PMID 23536762)
- GADD45A protein inhibits the reaction [the compound results in increased activity of MAP2K7 protein] (PMID 23536762)
- [the compound results in increased expression of GADD45A protein] which results in decreased phosphorylation of and results in decreased expression of JUN protein (PMID 23536762)
- [the compound results in increased expression of GADD45A protein] which results in increased expression of PPP2CA protein (PMID 23536762)
- the compound results in increased stability of and results in increased expression of GADD45A protein (PMID 23536762)
- HIF1A affects the reaction [the compound results in increased expression of GAPDH mRNA] (PMID 12426141)
- HIF1A protein affects the reaction [the compound results in increased expression of GAPDH mRNA] (PMID 10646848)
- HIF1A protein affects the reaction [the compound results in increased expression of GBE1 mRNA] (PMID 15094311)
- HIF1A affects the reaction [the compound results in increased expression of GPI1 mRNA] (PMID 12426141, 12729255)
- HIF1A affects the reaction [the compound results in increased expression of GPR137B mRNA] (PMID 12729255)
- HIF1A affects the reaction [the compound results in increased expression of HK2 mRNA] (PMID 12426141, 12729255)
- HIF1A affects the reaction [the compound results in increased expression of IER3 mRNA] (PMID 12729255)
- HIF1A affects the reaction [the compound results in increased expression of LDHA mRNA] (PMID 12426141, 12729255)
- HIF1A affects the reaction [the compound results in increased expression of MKNK1 mRNA] (PMID 12729255)
- HIF1A affects the reaction [the compound results in increased expression of NDRG1 mRNA] (PMID 12729255)
- HIF1A affects the reaction [the compound results in increased expression of P4HA2 mRNA] (PMID 12426141, 12729255)
- HIF1A affects the reaction [the compound results in increased expression of PFKL mRNA] (PMID 12426141, 12729255)
- HIF1A affects the reaction [the compound results in increased expression of PGK1 mRNA] (PMID 12426141)
- HIF1A affects the reaction [the compound results in increased expression of PKM mRNA] (PMID 12426141, 12729255)
- HIF1A affects the reaction [the compound results in increased expression of PTK2 mRNA] (PMID 12729255)
- HIF1A affects the reaction [the compound results in increased expression of SLC2A1 mRNA] (PMID 12426141, 12729255)
- HIF1A affects the reaction [the compound results in increased expression of TPI1 mRNA] (PMID 12426141, 12729255)
- HIF1A protein affects the reaction [the compound results in increased expression of NDRG1 mRNA] (PMID 10646848)
- HIF1A protein affects the susceptibility to the compound (PMID 12839937)
- Dinoprostone promotes the reaction [the compound results in increased expression of HK2 mRNA] (PMID 27452194)
- [MAP2K6 protein results in increased susceptibility to the compound] which results in increased expression of IFNG protein (PMID 21544193)
- the compound promotes the reaction [[[TNF protein co-treated with IFNG protein] results in increased expression of NOS2 protein] which results in increased chemical synthesis of Nitric Oxide] (PMID 8975779)
- NOS2 protein promotes the reaction [the compound promotes the reaction [[TNF protein co-treated with IFNG protein] results in increased chemical synthesis of Nitric Oxide]] (PMID 8975779)
- IKBKB affects the reaction [the compound results in increased activity of PTGS2 promoter] (PMID 16982623)
- IKBKB affects the susceptibility to the compound (PMID 16982623)
- [MAP2K6 protein results in increased susceptibility to the compound] which results in increased expression of IL10 protein (PMID 21544193)
- 1,2-bis(2-aminophenoxy)ethane N,N,N',N'-tetraacetic acid acetoxymethyl ester inhibits the reaction [[Lipopolysaccharides co-treated with the compound] results in increased secretion of IL1B protein] (PMID 24158569)
- [Lipopolysaccharides co-treated with the compound] results in increased secretion of IL1B protein (PMID 24158569)
- Lipopolysaccharides promotes the reaction [the compound results in increased expression of IL1B mRNA] (PMID 16687389)
- Melatonin inhibits the reaction [the compound results in increased expression of IL1B mRNA] (PMID 36421005)
- Melatonin inhibits the reaction [the compound results in increased expression of IL1B protein] (PMID 36421005)
- NLRP3 protein promotes the reaction [[Lipopolysaccharides co-treated with the compound] results in increased secretion of IL1B protein] (PMID 24158569)
- PYCARD protein promotes the reaction [[Lipopolysaccharides co-treated with the compound] results in increased secretion of IL1B protein] (PMID 24158569)
- TXNRD3 gene mutant form inhibits the reaction [Melatonin inhibits the reaction [the compound results in increased expression of IL1B mRNA]] (PMID 36421005)
- TXNRD3 gene mutant form promotes the reaction [the compound results in increased expression of IL1B mRNA] (PMID 36421005)
- TXNRD3 gene mutant form promotes the reaction [the compound results in increased expression of IL1B protein] (PMID 36421005)
- Melatonin inhibits the reaction [the compound results in increased expression of IL2 mRNA] (PMID 36421005)
- Melatonin inhibits the reaction [the compound results in increased expression of IL2 protein] (PMID 36421005)
- TXNRD3 gene mutant form inhibits the reaction [Melatonin inhibits the reaction [the compound results in increased expression of IL2 mRNA]] (PMID 36421005)
- TXNRD3 gene mutant form promotes the reaction [the compound results in increased expression of IL2 mRNA] (PMID 36421005)
- TXNRD3 gene mutant form promotes the reaction [the compound results in increased expression of IL2 protein] (PMID 36421005)
- Lipopolysaccharides promotes the reaction [the compound results in increased expression of IL6 mRNA] (PMID 16687389)
- Melatonin inhibits the reaction [the compound results in increased expression of IL6 mRNA] (PMID 36421005)
- TXNRD3 gene mutant form inhibits the reaction [Melatonin inhibits the reaction [the compound results in increased expression of IL6 mRNA]] (PMID 36421005)
- TXNRD3 gene mutant form promotes the reaction [the compound results in increased expression of IL6 mRNA] (PMID 36421005)
- Melatonin inhibits the reaction [the compound results in increased expression of IL7 mRNA] (PMID 36421005)
- TXNRD3 gene mutant form inhibits the reaction [Melatonin inhibits the reaction [the compound results in increased expression of IL7 mRNA]] (PMID 36421005)
- TXNRD3 gene mutant form promotes the reaction [the compound results in increased expression of IL7 mRNA] (PMID 36421005)
- Dinoprostone promotes the reaction [the compound results in increased expression of LDHA mRNA] (PMID 27452194)
- 2-(4-morpholinyl)-8-phenyl-4H-1-benzopyran-4-one inhibits the reaction [Melatonin inhibits the reaction [[the compound results in increased abundance of Nickel] which results in increased expression of MAP1LC3A mRNA]] (PMID 35568058)
- 2-(4-morpholinyl)-8-phenyl-4H-1-benzopyran-4-one promotes the reaction [[the compound results in increased abundance of Nickel] which results in increased expression of MAP1LC3A mRNA] (PMID 35568058)
- Melatonin inhibits the reaction [[the compound results in increased abundance of Nickel] which results in increased expression of MAP1LC3A mRNA] (PMID 35568058)
- [the compound results in increased abundance of Nickel] which results in increased expression of MAP1LC3A mRNA (PMID 35568058)
- Melatonin inhibits the reaction [the compound results in increased expression of MAP1LC3B mRNA] (PMID 36421005)
- TXNRD3 gene mutant form inhibits the reaction [Melatonin inhibits the reaction [the compound results in increased expression of MAP1LC3B mRNA]] (PMID 36421005)
- TXNRD3 gene mutant form promotes the reaction [the compound results in increased expression of MAP1LC3B mRNA] (PMID 36421005)
- [incomplete Freund's adjuvant co-treated with Freund's Adjuvant co-treated with the compound] results in increased expression of MAP2K6 mRNA (PMID 21544193)
- [incomplete Freund's adjuvant co-treated with Freund's Adjuvant co-treated with the compound] results in increased phosphorylation of MAP2K6 protein (PMID 21544193)
- MAP2K6 protein results in increased susceptibility to the compound (PMID 21544193)
- MAPK8 affects the reaction [the compound results in increased expression of PTGS2 mRNA] (PMID 17065197)
- MAPK8 affects the reaction [the compound results in increased expression of PTGS2 protein] (PMID 17065197)
- [the compound results in increased abundance of Nickel] which results in decreased expression of MFN1 mRNA (PMID 36794572)
- [the compound results in increased abundance of Nickel] which results in decreased expression of MFN2 mRNA (PMID 36794572)
- [the compound results in increased abundance of Nickel] which results in decreased expression of MFN2 protein (PMID 36794572)
- 2-(4-morpholinyl)-8-phenyl-4H-1-benzopyran-4-one inhibits the reaction [Melatonin inhibits the reaction [[the compound results in increased abundance of Nickel] which results in decreased expression of MTOR mRNA]] (PMID 35568058)

Compound: nickel chloride (MeSH C022838)
